Oprm1: innate immunity interactions
Curated in InnateDB. Organism: Mus musculus.

GPRASP1 interacts with Oprm1 (physical association). pull down, PMID 15452121